Pathway: glycolysis
Organism: Limosilactobacillus fermentum (Lactobacillus fermentum)

Class: Carbohydrate degradation

Sub-pathway: D-glyceraldehyde 3-phosphate and glycerone phosphate from D-glucose
Step 2 of 4: Glucose-6-phosphate isomerase, gene pgi, UniProt Q83XM3, EC 5.3.1.9
  alpha-D-glucose 6-phosphate = beta-D-fructose 6-phosphate [RHEA:11816]
  Location: Cytoplasm
  Function: Catalyzes the reversible isomerization of glucose-6-phosphate to fructose-6-phosphate.
  Evidence for the pathway: by sequence model
